Organism: Bos taurus
Type: enzyme
General function: Involved in protein binding
Specific function: Nuclear receptor that binds peroxisome proliferators such as hypolipidemic drugs and fatty acids. Once activated by a ligand, the nuclear receptor binds to DNA specific PPAR response elements (PPRE) and modulates the transcription of its target genes, such as acyl-CoA oxidase. It therefore controls the peroxisomal beta-oxidation pathway of fatty acids. Key regulator of adipocyte differentiation and glucose homeostasis. ARF6 acts as a key regulator of the tissue-specific adipocyte P2 (aP2) enhancer. Acts as a critical regulator of gut homeostasis by suppressing NF-kappa-B-mediated proinflammatory responses. Plays a role in the regulation of cardiovascular circadian rhythms by regulating the transcription of ARNTL/BMAL1 in the blood vessels.

## Associated metabolites
D-Glucose; Retinoic acid; 9-cis-Retinoic acid; Retinoyl b-glucuronide; 13-cis-Retinoic acid

Protein: Peroxisome proliferator-activated receptor gamma (gene PPARG, UniProt O18971, BMDBP01883, locus 22q24)